(E)-8-carboxylinalool synthase
KEGG ortholog K23810
Symbol: CYP76F14
EC: 1.14.14.-

Reactions catalysed:
(+)-Linalool + [Reduced NADPH---hemoprotein reductase] + Oxygen <=> (6E)-8-Hydroxylinalool + [Oxidized NADPH---hemoprotein reductase] + H2O (R09922)
(-)-Linalool + [Reduced NADPH---hemoprotein reductase] + Oxygen <=> (6E)-8-Hydroxylinalool + [Oxidized NADPH---hemoprotein reductase] + H2O (R09923)
(6E)-8-Hydroxylinalool + [Reduced NADPH---hemoprotein reductase] + Oxygen <=> (6E)-8-Oxolinalool + [Oxidized NADPH---hemoprotein reductase] + 2 H2O (R09924)

Pathways:
Monoterpenoid biosynthesis (map00902)
Biosynthesis of secondary metabolites (map01110)

Functional classification:
KEGG Orthology (KO) > Brite Hierarchies > Protein families: metabolism > Cytochrome P450
Cytochrome P450 > Cytochrome P450, plant type > CYP76 family

References:
Ilc T et al. A grapevine cytochrome P450 generates the precursor of wine lactone, a key odorant in wine. New Phytol 213:264-274 (2017) doi:10.1111/nph.14139
